NDUFV1 (NADH:ubiquinone oxidoreductase core subunit V1)
Homo sapiens, PhosphoSitePlus regulatory sites

Protein type: EC 1.6.5.3; EC 1.6.99.3; Energy Metabolism - oxidative phosphorylation; Mitochondrial; Oxidoreductase
UniProt: P49821

Modified sites with a known effect (1):
- T383 phosphorylation: HESCGQCtPCREGVD | domain NADH_4Fe-4S | function: activity, induced | process: cell cycle regulation | note: increases mitochondrial respiration for G/2M transition | PMID 24746669
